Equation: arabidiol = (S)-2,3-epoxysqualene + H2O
Left side:
- arabidiol: CHEBI:62417; formula C30H52O2, charge 0; SMILES CC(C)=CCC/C(C)=C/CC[C@@](C)(O)[C@@H]1CC[C@H]2[C@@]1(C)CC[C@H]1C(C)(C)[C@@H](O)CC[C@]21C
Right side:
- (S)-2,3-epoxysqualene: CHEBI:15441; formula C30H50O, charge 0; SMILES CC(C)=CCC/C(C)=C/CC/C(C)=C/CC/C=C(\C)CC/C=C(\C)CC[C@@H]1OC1(C)C
- H2O [water]: CHEBI:15377; formula H2O, charge 0; SMILES O
Reaction SMILES (left to right): [H][C@]12CC[C@@]([H])([C@](C)(O)CC/C=C(\C)CCC=C(C)C)[C@]1(C)CC[C@@]1([H])C(C)(C)[C@@H](O)CC[C@]21C>>CC(C)=CCC/C(C)=C/CC/C(C)=C/CC/C=C(\C)CC/C=C(\C)CC[C@@H]1OC1(C)C.[H]O[H]
Status: approved, chemically balanced.

Enzymes curated in Swiss-Prot (1 proteins, 1 organisms):
- Arabidopsis thaliana (Mouse-ear cress): PEN1 (Q9FR95; experimental; PMID:16774269)

Literature: PMID:16774269, PMID:17474751

Enzyme classification: EC 4.2.1.124, arabidiol synthase
Gene Ontology function: GO:0034075 arabidiol synthase activity
Cross-references: KEGG R09700; MetaCyc RXN-9684
Rhea entry RHEA:31035.
